RTA1 (SGD:S000003445)
Organism: Saccharomyces cerevisiae S288C
Type: Gene Ontology causal activity model

Annotated activities:
- RTA1 has no recorded molecular function [GO_REF:0000015]
- RTA1 has no recorded biological process [GO_REF:0000015]
Other statements:
- RTA1 (located in endoplasmic reticulum) [PMID 26928762]
- RTA1 (located in plasma membrane) [PMID 22129104]